2-Hydroxy-3-oxopropane-1-sulfonate
KEGG compound C20798
Also called: 3-Sulfolactaldehyde

[Properties]
- Formula: C3H6O5S
- Exact mass: 153.9936
- Mol weight: 154.1417

[Cross-references]
- PubChem: 254741265
